# DRD2(long)-DRD3 complex

Organism: Homo sapiens
Source: CORUM
Cell line: T-REx TM 293 Cells
Purification: fluorescent resonance energy transfer
Reference: PMID 22291025

Functional homomers and heteromers of dopamine D2L and D3 receptors co-exist at the cell surface (PMID: 22291025). DRD2 is alternatively spliced, the variant in this complex is DRD2L (long).

Subunits (2):
- DRD3 (dopamine receptor D3): D(3) dopamine receptor
- DRD2 (dopamine receptor D2): D(2) dopamine receptor

Functions: G protein-coupled receptor signaling pathway; G protein-coupled dopamine receptor signaling pathway
